Organism: Macaca fascicularis (Crab-eating macaque) (Cynomolgus monkey)

Member: Phosphatidylcholine:ceramide cholinephosphotransferase 2, gene SGMS2, UniProt Q4R763, EC 2.7.8.27, 2.7.8.48, 3.1.4.3, 3.1.4.62
  an N-acylsphing-4-enine + a 1,2-diacyl-sn-glycero-3-phosphocholine <=> a sphingomyelin + a 1,2-diacyl-sn-glycerol [RHEA:18765]
  an N-acylsphinganine + a 1,2-diacyl-sn-glycero-3-phosphocholine <=> an N-acylsphinganine-1-phosphocholine + a 1,2-diacyl-sn-glycerol [RHEA:44620]
  an N-acyl-(4R)-4-hydroxysphinganine + a 1,2-diacyl-sn-glycero-3-phosphocholine <=> an N-acyl-(4R)-4-hydroxysphinganine-phosphocholine + a 1,2-diacyl-sn-glycerol [RHEA:42152]
  an N-acylsphinganine + a 1,2-diacyl-sn-glycero-3-phosphoethanolamine => an N-acylsphinganine-1-phosphoethanolamine + a 1,2-diacyl-sn-glycerol [RHEA:42136]
  an N-acyl-(4R)-4-hydroxysphinganine + a 1,2-diacyl-sn-glycero-3-phosphoethanolamine => an N-acyl-(4R)-4-hydroxysphinganine-1-phosphoethanolamine + a 1,2-diacyl-sn-glycerol [RHEA:42148]
  1,2-dihexadecanoyl-sn-glycero-3-phosphocholine + an N-acylsphing-4-enine <=> 1,2-dihexadecanoyl-sn-glycerol + a sphingomyelin [RHEA:43324]
  1-(9Z-octadecenoyl)-2-acyl-sn-3-glycerol + a sphingomyelin <=> a 1-(9Z-octadecenoyl)-2-acyl-sn-glycero-3-phosphocholine + an N-acylsphing-4-enine [RHEA:43320]
  N-hexadecanoylsphinganine + a 1,2-diacyl-sn-glycero-3-phosphocholine <=> N-hexadecanoyl-sphinganine-1-phosphocholine + a 1,2-diacyl-sn-glycerol [RHEA:41796]
  N-hexadecanoyl-(4R)-hydroxysphinganine + a 1,2-diacyl-sn-glycero-3-phosphocholine <=> N-hexadecanoyl-(4R)-hydroxysphinganine-phosphocholine + a 1,2-diacyl-sn-glycerol [RHEA:42140]
  N-hexadecanoylsphinganine + a 1,2-diacyl-sn-glycero-3-phosphoethanolamine => N-hexadecanoyl-sphinganine-1-phosphoethanolamine + a 1,2-diacyl-sn-glycerol [RHEA:42128]
  N-hexadecanoyl-(4R)-hydroxysphinganine + a 1,2-diacyl-sn-glycero-3-phosphoethanolamine => N-hexadecanoyl-(4R)-hydroxysphinganine-1-phosphoethanolamine + a 1,2-diacyl-sn-glycerol [RHEA:42144]
  a 1,2-diacyl-sn-glycero-3-phosphoethanolamine + H2O => phosphoethanolamine + a 1,2-diacyl-sn-glycerol + H(+) [RHEA:78951]
  a 1,2-diacyl-sn-glycero-3-phosphocholine + H2O => phosphocholine + a 1,2-diacyl-sn-glycerol + H(+) [RHEA:10604]
  an N-acylsphing-4-enine + a 1,2-diacyl-sn-glycero-3-phosphoethanolamine => an N-acylsphing-4-enine 1-phosphoethanolamine + a 1,2-diacyl-sn-glycerol [RHEA:36079]
  1,2-diacyl-glycero-3-phosphocholine + an N-acylsphing-4-enine => a sphingomyelin + a 1,2-diacylglycerol [RHEA:41460]
  an N-acyl-sphingoid base + a 1,2-diacyl-sn-glycero-3-phosphocholine => an N-(acyl)-sphingosylphosphocholine + a 1,2-diacyl-sn-glycerol [RHEA:81451]
  1,2-dihexadecanoyl-sn-glycero-3-phosphocholine + H2O => 1,2-dihexadecanoyl-sn-glycerol + phosphocholine + H(+) [RHEA:45304]
  1-hexadecanoyl-2-(9Z-octadecenoyl)-sn-glycero-3-phosphocholine + H2O => 1-hexadecanoyl-2-(9Z-octadecenoyl)-sn-glycerol + phosphocholine + H(+) [RHEA:78939]
  1,2-di-(9Z-octadecenoyl)-sn-glycero-3-phosphocholine + H2O => 1,2-di-(9Z-octadecenoyl)-sn-glycerol + phosphocholine + H(+) [RHEA:78947]
  1-hexadecanoyl-2-(9Z-octadecenoyl)-sn-glycero-3-phosphoethanolamine + H2O => 1-hexadecanoyl-2-(9Z-octadecenoyl)-sn-glycerol + phosphoethanolamine + H(+) [RHEA:86395]
  1,2-di-(9Z-octadecenoyl)-sn-glycero-3-phosphoethanolamine + H2O => phosphoethanolamine + 1,2-di-(9Z-octadecenoyl)-sn-glycerol + H(+) [RHEA:78955]
  Location: Cell membrane; Multi-pass membrane protein. Golgi apparatus membrane; Multi-pass membrane protein
  Evidence for the pathway: by similarity

Pathway: Sphingolipid metabolism in Macaca fascicularis (Crab-eating macaque) (Cynomolgus monkey).
